Curated chemical-gene interactions, Comparative Toxicogenomics Database
Organism: Electrophorus electricus

The compound results in decreased activity of protein:
- ACHE (PMID 33037899)

Compound: diazoxon (MeSH C000912)
